# ST8SIA1, ST8 alpha-N-acetyl-neuraminide alpha-2,8-sialyltransferase 1 (Homo sapiens)

Lipid-related gene in the LIPID MAPS Proteome Database (LMP000464). Gene ID 6489. UniProt Q92185.

Synonyms: GD3S; SIAT8; SIAT8-A; SIAT8A; ST8SiaI
Alternate names: alpha-N-acetylneuraminide alpha-2,8-sialyltransferase; ganglioside GD3 synthase; ganglioside GT3 synthase; sialytransferase St8Sia I; sialyltransferase St8Sia I; alpha-2,8-sialyltransferase 8A; disialoganglioside (GD3) synthase; ganglioside-specific alpha-2,8-polysialyltransferase; sialyltransferase 8 (alpha-N-acetylneuraminate: alpha-2,8-sialytransferase, GD3 synthase) A; sialyltransferase 8A (alpha-N-acetylneuraminate: alpha-2,8-sialyltransferase, GD3 synthase)
Map Location: 12p12.1-p11.2
EC Number: 2.4.99.8
Summary: Gangliosides are membrane-bound glycosphingolipids containing sialic acid. Ganglioside GD3 is known to be important for cell adhesion and growth of cultured malignant cells. The protein encoded by this gene is a type II membrane protein that catalyzes the transfer of sialic acid from CMP-sialic acid to GM3 to produce gangliosides GD3 and GT3. The encoded protein may be found in the Golgi apparatus and is a member of glycosyltransferase family 29. [provided by RefSeq, Jul 2008]
Catalytic Activity: CMP-N-acetylneuraminate + alpha-N- acetylneuraminyl-(2->3)-beta-D-galactosyl-R = CMP + alpha-N- acetylneuraminyl-(2->8)-alpha-N-acetylneuraminyl-(2->3)-beta-D- galactosyl-R. {ECO
Function: Involved in the production of gangliosides GD3 and GT3 from GM3; gangliosides are a subfamily of complex glycosphinglolipds that contain one or more residues of sialic acid. {ECO
Pathway: Lipid metabolism; sphingolipid metabolism.
Pathway: Protein modification; protein glycosylation.
Similarity: Belongs to the glycosyltransferase 29 family.
Subcellular Location: Golgi apparatus membrane ; Single-pass type II membrane protein .
Tissue Specificity: Strongly expressed in melanoma cell lines, adult and fetal brain and to a lesser extent in adult and fetal lung.
KEGG pathways: Glycosphingolipid biosynthesis - globo series
Reactome pathways: Sialic acid metabolism
GO function: alpha-N-acetylneuraminate alpha-2,8-sialyltransferase activity (IEA); sialyltransferase activity (TAS)
GO process: carbohydrate metabolic process (TAS); cellular response to heat (IEA); glycosphingolipid biosynthetic process (TAS); positive regulation of cell proliferation (IEA); protein glycosylation (IEA); sialylation (TAS)
GO component: integral component of Golgi membrane (IEA); integral component of membrane (TAS)
Domains: Glycosyl transferase, family 29; Sialyltransferase